DINNENY_EPI-RADIAL_FE-DEPRIVATION_DN
Arabidopsis thaliana, PlantGSEA

Significant down-regulation in EPI of radial  in response to iron-deprivation (Table S2 PubmedID:18436742)

Little is known about the way developmental cues affect how cells interpret their environment. We characterized the transcriptional response to high salinity of different cell layers and developmental stages of the Arabidopsis root and found that transcriptional responses are highly constrained by developmental parameters. These transcriptional changes lead to the differential regulation of specific biological functions in subsets of cell layers, several of which correspond to observable physiological changes. We showed that known stress pathways primarily control semiubiquitous responses and used mutants that disrupt epidermal patterning to reveal cell-layer¨Cspecific and inter¨Ccell-layer effects. By performing a similar analysis using iron deprivation, we identified common cell-type¨Cspecific stress responses and revealed the crucial role the environment plays in defining the transcriptional outcome of cell-fate decisions

Authors: Liming Lai and Xijin Ge
Collection: Literature

Genes (217):
AAC2, ADNT1, AGP4, AHP1, AIR12, ASHR2, AT1G05270, AT1G09660, AT1G14450, AT1G15270, AT1G20430, AT1G21830, AT1G24620, AT1G27090, AT1G28250, AT1G29070, AT1G31730, AT1G33860, AT1G48170, AT1G48200, AT1G52360, AT1G53380, AT1G69050, AT1G70190, AT1G75760,
AT1G76010, AT2G02050, AT2G04410, AT2G04520, AT2G07360, AT2G27775, AT2G31410, AT2G36170, AT2G37480, AT2G37600, AT2G38840, AT2G39130, AT2G40800, AT2G41730, AT2G42310, AT2G44120, AT2G45060, AT2G45670, AT2G46150, AT2G46780, AT3G02910, AT3G06040, AT3G07660, AT3G07810, AT3G07890,
AT3G07950, AT3G10300, AT3G12030, AT3G13310, AT3G15357, AT3G17100, AT3G18060, AT3G24100, AT3G24450, AT3G27325, AT3G28950, AT3G45530, AT3G49080, AT3G49840, AT3G49960, AT3G50590, AT3G52230, AT3G52640, AT3G53670, AT3G54580, AT3G55020, AT3G63460, AT4G08280, AT4G08410, AT4G14320,
AT4G16380, AT4G24370, AT4G27640, AT4G31080, AT4G31310, AT4G32030, AT4G32640, AT4G34290, AT4G36420, AT4G37660, AT4G38810, AT4G39300, AT5G02420, AT5G06630, AT5G08060, AT5G11700, AT5G13030, AT5G13780, AT5G16590, AT5G18920, AT5G20700, AT5G24690, AT5G27430, AT5G27820, AT5G28060,
AT5G35430, AT5G37480, AT5G39850, AT5G42860, AT5G48570, AT5G48760, AT5G51440, AT5G52580, AT5G53480, AT5G54830, AT5G59840, AT5G60460, AT5G63150, ATCES1, ATRER1C1, ATU2AF35A, BEH2, BLOS1, BME3, BZIP61, CAM2, CB5-A, CML42, CYCA3;2, CYCP1;1,
cycp3;1, CYN, DDI1, DEG7, EBF1, emb1187, EMB1303, EMB2753, ENODL8, ERD14, ERF3, ETO1, EXPA14, EXPA4, EXPA9, EXPB1, EXT10, FBA6, FEY, FKBP15-2, GAPC1, GATA1, GATA2, GATA4, GAUT11,
GLB1, GlcNAc1pUT1, GPT1, GR-RBP6, HAC1, HMGB3, HSP90.1, HVA22D, IAA16, IAA28, IMPA-2, IPP1, IRX9-L, ISU1, KAK, KELP, LGO, LSM3A, MAGO, MED6, ML5, NAP1;3, NCLPP7, NOP10, NSF,
NSN1, NTF2A, NUDX25, OXS2, PAH2, PEX4, PFD1, PFD6, PPCK1, PSK1, PUX5, RAE1, Rap2.6L, RBP47A, RHA2A, ROC5, RPT2, RR3, RS27A, RTFL5, SAG20, SAP18, SDRB, SHM7, SKU5,
SNF4, STR18, TAF15b, TCH2, TEM1, TMN1, TOM6, TUB8, Tudor2, UBP14, UBQ3, UCC2, UCC3, UEV1D-4, VHA-A1, VMA10, WPP2
